tRNA-Arg-inosine34 (cpd28547) in ModelSEED biochemistry

formula C10H10N4O11P2R2, charge -2; SMILES *OP(=O)([O-])OC[C@H]1O[C@@H](n2cnc3c(=O)[nH]cnc32)[C@H](O)[C@@H]1OP(=O)([O-])O*

Synonyms: Hypoxanthine-37-In-tRNA-Alanines; Hypoxanthine-In-Double-Stranded-RNAs; Hypoxanthine-In-tRNAs-34s; [tRNAArg2]-inosine34; a RNA hypoxanthine; a hypoxanthine 34 in tRNAs; a hypoxanthine in RNA; a hypoxanthine in double-stranded RNA

MetaCyc Hypoxanthine-37-In-tRNA-Alanines, Hypoxanthine-In-Double-Stranded-RNAs, Hypoxanthine-In-tRNAs-34s

Formed in:
- H2O + H+ + tRNA-Arg-adenosine34 <=> NH3 + tRNA-Arg-inosine34 (rxn25976, EC 3.5.4.-)
- H2O + H+ + 16S-rRNA-adenine1408 <=> NH3 + tRNA-Arg-inosine34 (rxn42432, EC 3.5.4.33, 3.5.4.34)